MNXR176785: RXN-3942.c

Reaction: 3-hydroxyindolin-2-one + acetate = 1H-Indole-3-acetic acid, 2,3-dihydro-3-hydroxy-2-oxo-
Not balanced or not checked.
Compounds:
- 3-hydroxyindolin-2-one (MNXM1367396; chebi:28536), C8H7NO2, charge 0, SMILES O=C1NC2=C(C=CC=C2)C1O
- acetate (MNXM26; chebi:30089), C2H3O2, charge -1, SMILES CC(=O)[O-]
- 1H-Indole-3-acetic acid, 2,3-dihydro-3-hydroxy-2-oxo- (MNXM4577; chebi:181565), C10H9NO4, charge 0, SMILES O=C(O)CC1(O)C(=O)NC2=C1C=CC=C2

The same reaction in each source database:
- ModelSEED rxn23880 (RXN-3942.c): 2 H+ + 3-OH-2-oxindole-3-acetate = Acetate + Dioxindole
